Pathway figure: A hypothetical mechanism for the anti‐tumor effects of verteporfin in pancreatic ductal adenocarcinoma (PDAC) cells
Paper: Verteporfin suppresses cell survival, angiogenesis and vasculogenic mimicry of pancreatic ductal adenocarcinoma via disrupting the YAP‐TEAD complex. Honglong Wei, et al. Cancer Sci. 2017 Mar;108(3):478-487. PMC5378285, F8
Candidate Homo sapiens genes, from OCR of the figure and alias matching: CCNE1, CCND1, MMP2, BAX, CDH5
Candidate Mus musculus genes, from OCR of the figure and alias matching: Ccne1, Ang2, Ccnd1, Mmp2, Bax, Cdh5

Caption: Schematic of a hypothetical mechanism for the anti‐tumor effects of verteporfin in pancreatic ductal adenocarcinoma (PDAC) cells. Verteporfin suppresses cell survival, migration, angiogenesis and vasculogenic mimicry of pancreatic cancer via disrupting the YAP‐TEAD interaction. Verteporfin inhibits cell cycle progression by suppressing cyclinD1 and cyclinE1 expression. Verteporfin induces cell apoptosis by activating the intrinsic apoptosis pathway. Verteporfin also inhibits Ang2, MMP2, VE‐cadherin and α‐SMA expression to suppress angiogenesis and vasculogenic mimicry.
